Pathway figure: Pathogenic mechanisms of Entamoeba histolytica
Paper: Parasites as Modulators of Angiogenesis: Implications for Vascular Biology and Pathogenesis. Tonathiu Rodríguez, et al. Pathogens. 2026 Apr;15(4). PMC13119193, F2
Possible Homo sapiens genes, matched automatically to the figure's text: MAPK1, MAPK3, CRK, MAPK14, AIMP2, GRAP2, AHSA1, POLDIP2, MAPK11, MAPK12, MAPK13, CSF2, NOX4, ITGAL, ITGB2, NOS2, ISYNA1, NFKB1, FOS, FOSB, FOSL1, FOSL2, NOS1, NOS3, TNF, CXCL8, IL1A, IL1B, MAPK8, MAPK9, MAPK10, ERVK-8, ERVK-10, ERVK-9, ERVK-21, ERVK-18, ERVK-25, ERVK-24, ERVK-19

Caption: Pathogenic mechanisms of Entamoeba histolytica. The parasite induces inflammation and NO, and ROS activate the Raf-MEK-ERK signaling pathway and immune activation (neutrophils and macrophages), leading to epithelial damage and extracellular matrix remodeling. Despite the activation of signaling pathways (e.g., ERK1/2 and MAPK) and angiogenic mediators (ICAM-1 and VEGF-related signals), vascular integrity is compromised, and effective neovascularization is not always achieved. Arrows indicate the production of molecules by cells and the interactions between molecules, parasites, and immune cells
